Left side:
- 3 x Li(+) [lithium(1+)] (outside): CHEBI:49713; formula Li, charge 1; SMILES [Li+]
- Ca(2+) [calcium(2+)] (inside): CHEBI:29108; formula Ca, charge 2; SMILES [Ca+2]
Right side:
- 3 x Li(+) [lithium(1+)] (inside): CHEBI:49713; formula Li, charge 1; SMILES [Li+]
- Ca(2+) [calcium(2+)] (outside): CHEBI:29108; formula Ca, charge 2; SMILES [Ca+2]
Reaction SMILES (left to right): [Li+].[Li+].[Li+].[Ca+2]>>[Li+].[Li+].[Li+].[Ca+2]
Status: approved, transport across a membrane, chemically balanced.

Enzymes curated in Swiss-Prot (3 proteins, 3 organisms):
- Homo sapiens (Human): SLC8B1, Mitochondrial sodium/calcium exchanger protein (Q6J4K2; experimental; PMID:15060069, PMID:28130126)
- Mus musculus (Mouse): Slc8b1, Mitochondrial sodium/calcium exchanger protein (Q925Q3; by similarity)
- Rattus norvegicus (Rat): Slc8b1, Mitochondrial sodium/calcium exchanger protein (Q6AXS0; by similarity)

Literature: PMID:15060069, PMID:28130126

These participants make up RHEA:72631: 3 Li(+)(out) + Ca(2+)(in) = 3 Li(+)(in) + Ca(2+)(out)
